Reaction: (2E,4Z)-5-Chloro-2-hydroxypenta-2,4-dienoic acid <-> 5-Chloro-2-oxo-3-pentenoate (SABIO-RK)

Pseudomonas putida: 2-hydroxymuconate tautomerase (EC 5.3.2.6), xylH (Q01468).
  (2E,4Z)-5-Chloro-2-hydroxypenta-2,4-dienoic acid => 5-Chloro-2-oxo-3-pentenoate; recombinant; pH 7.3, 24 °C; concentration((2E,4Z)-5-Chloro-2-hydroxypenta-2,4-dienoic acid) 2e-05 to 0.0002 M, Km((2E,4Z)-5-Chloro-2-hydroxypenta-2,4-dienoic acid) 0.001 ± 0.00025 M, concentration(unknown compound) 4e-06 M, kcat 0.5 ± 0.1 s^-1, kcat/Km((2E,4Z)-5-Chloro-2-hydroxypenta-2,4-dienoic acid) 500 ± 180 M^-1 s^-1